A biochemical reaction

## Equation
Pseudopaline + NAD+ + H2O <=> N-[(3S)-3-Amino-3-carboxypropyl]-L-histidine + 2-Oxoglutarate + NADH + H+

This reaction is pseudopaline:NAD+ oxidoreductase [N-[(3S)-3-amino-3-carboxypropyl]-L-histidine]-forming.
KEGG reaction R13704

## Enzymes
* pseudopaline dehydrogenase (EC 1.5.1.58)

## Comment
* NADP+ (see R13703)
